ertugliflozin
Homo sapiens, Comparative Toxicogenomics Database, MeSH C570288

Ertugliflozin results in decreased activity of protein:
- SLC5A2 (PMID 21449606)
